FMN - Corynebacteriaceae
Corynebacteriaceae, RegPrecise 3

Biological process: Riboflavin biosynthesis
Effector: Flavin mononucleotide
Regulator family: RF00050
Regulator type: RNA regulatory element
Genomes: Corynebacterium glutamicum ATCC 13032 (1 genes); Corynebacterium amycolatum SK46 (1 genes); Corynebacterium kroppenstedtii DSM 44385 (1 genes)

Regulated gene orthologs, most conserved first:
- pnuX (Riboflavin transporter PnuX): 3 of 3 genomes (cg0083, CORAM0001_0401, ckrop_0534)
